Organism: Homo sapiens

Complexes listed under this subunit:
- HT_DM_Cluster330: [this subunit], GPAT3, GPAT4 [Compleat; PMID 22036573]

Subunit: RER1